# TPP - Rhodobacterales

Organism: Rhodobacterales
Source: RegPrecise 3
Regulator type: RNA regulatory element
Genomes: Silicibacter TM1040 (14 genes); Sulfitobacter sp. EE-36 (13 genes); Roseovarius nubinhibens ISM (10 genes); Oceanicaulis alexandrii HTCC2633 (2 genes); Hyphomonas neptunium ATCC 15444 (2 genes); Silicibacter pomeroyi DSS-3 (10 genes); Oceanicola batsensis HTCC2597 (18 genes); Rhodobacter sphaeroides 2.4.1 (9 genes); Jannaschia sp. CCS1 (3 genes); Loktanella vestfoldensis SKA53 (3 genes); Oceanicola granulosus HTCC2516 (7 genes); Roseobacter sp. MED193 (10 genes); Roseovarius sp. 217 (12 genes); Rhodobacterales bacterium HTCC2654 (7 genes); Paracoccus denitrificans PD1222 (12 genes)

Regulated gene orthologs, most conserved first:
- thiB (Thiamin ABC transporter, substrate-binding component): 10 of 15 genomes (TM1040_2818, EE36_07818, ISM_10586, OB2597_14229, RSP_1391, Jann_0330, SKA53_12158, OG2516_10591, MED193_14432, RB2654_14515)
- thiP (Thiamin ABC transporter, transmembrane component): 10 of 15 genomes (TM1040_2817, EE36_07813, ISM_10591, OB2597_14234, RSP_1392, Jann_0329, SKA53_12163, OG2516_10596, MED193_14437, RB2654_14510)
- thiQ (Thiamin ABC transporter, ATPase component / Thiamine transport ATP-binding protein thiQ): 10 of 15 genomes (TM1040_2816, EE36_07808, ISM_10596, OB2597_14239, RSP_1393, Jann_0328, SKA53_12168, OG2516_10601, MED193_14442, RB2654_14505)
- thiD (Phosphomethylpyrimidine kinase (EC 2.7.4.7)): 9 of 15 genomes (TM1040_3649, EE36_13848, ISM_10651, SPO0045, OB2597_18027, RSP_0647, MED193_07758, ROS217_09305, Pden_0042)
- thiE (Thiamin-phosphate pyrophosphorylase (EC 2.5.1.3)): 9 of 15 genomes (TM1040_3653, EE36_13828, ISM_10641, SPO0048, OB2597_02747, RSP_0648, MED193_07748, ROS217_09285, Pden_0038)
- thiC (Thiamin biosynthesis protein ThiC): 8 of 15 genomes (TM1040_2054, ISM_10621, OA2633_07204, HNE_3338, OB2597_18012, MED193_07728, ROS217_02430, Pden_2944)
- thiO (Glycine oxidase ThiO (EC 1.4.3.19)): 8 of 15 genomes (TM1040_3650, EE36_13843, ISM_10626, SPO0046, OB2597_02762, MED193_07733, ROS217_09300, Pden_0041)
- thiS (Sulfur carrier protein ThiS): 8 of 15 genomes (TM1040_3651, EE36_13838, ISM_10631, SPO0046.1, OB2597_02757, MED193_07738, ROS217_09295, Pden_0040)
- thiG (Thiazole biosynthesis protein ThiG): 8 of 15 genomes (TM1040_3652, EE36_13833, ISM_10636, SPO0047, OB2597_02752, MED193_07743, ROS217_09290, Pden_0039)
- thiF (Thiamine biosynthesis protein ThiF): 8 of 15 genomes (TM1040_3654, EE36_13823, ISM_10646, SPO0049, OB2597_02742, MED193_07753, ROS217_09280, Pden_0037)
- thiY (Hydroxymethylpyrimidine ABC transporter, substrate-binding component): 7 of 15 genomes (TM1040_3655, EE36_13818, SPO0050, OB2597_02737, RSP_0646, ROS217_09275, Pden_0036)
- thiZ (Hydroxymethylpyrimidine ABC transporter, ATPase component): 7 of 15 genomes (TM1040_3657, EE36_13808, SPO0052, OB2597_02727, RSP_0645, ROS217_22402, Pden_0034)
- thiX (Hydroxymethylpyrimidine ABC transporter, transmembrane component): 7 of 15 genomes (TM1040_3658, EE36_13803, SPO0053, OB2597_02722, RSP_0644, ROS217_22412, Pden_0033)
- tenA (Thiaminase II (EC 3.5.99.2)): 6 of 15 genomes (TM1040_3656, EE36_13813, SPO0051, OB2597_02732, ROS217_09270, Pden_3673)
- thiM (Hydroxyethylthiazole kinase (EC 2.7.1.50)): 2 of 15 genomes (OB2597_18017, RSP_0649)
- ykoF (Additional substrate-binding component of thiamin-regulated ECF transporter for HydroxyMethylPyrimidine): 2 of 15 genomes (OG2516_13249, RB2654_21928)
- thiX2 (Hydroxymethylpyrimidine ABC transporter, transmembrane component): 2 of 15 genomes (OG2516_13244, RB2654_21933)
- thiZ2 (Hydroxymethylpyrimidine ABC transporter, ATPase component): 2 of 15 genomes (OG2516_13239, RB2654_21938)
- thiY2 (Hydroxymethylpyrimidine ABC transporter, substrate-binding component): 2 of 15 genomes (OG2516_13234, RB2654_21943)
- PF04237 (Protein of unknown function DUF419): 1 of 15 genomes (OA2633_07209)
- PF08818 (Protein of unknown function DUF1801): 1 of 15 genomes (HNE_3337)
- PF00293 (ADP-ribose pyrophosphatase (EC 3.6.1.13)): 1 of 15 genomes (OB2597_18032)

Biological process: Thiamine biosynthesis
Effector: Thiamine pyrophosphate
Regulator family: RF00059
